N6-L-threonylcarbamoyladenosine37-modified tRNA biosynthesis (MetaCyc pathway; reactions matched in BKMS-react)

- L-threonylcarbamoyladenylate synthase (EC 2.7.7.87) [Homo sapiens YRDC; Mus musculus Yrdc; Saccharomyces cerevisiae S288C SUA5; Escherichia coli K-12 tsaC, yciO; Bacillus subtilis subsp. subtilis str. 168 ywlC]: L-threonine + ATP + HCO3- = L-threonylcarbamoyladenylate + diphosphate + H2O
   note: natural substrates
   ids: MetaCyc RXN-14569; BRENDA BR50680
- N6-L-threonylcarbamoyladenine synthase (EC 2.3.1.234) [Homo sapiens OSGEP, OSGEPL1; Mus musculus Osgep, Osgepl1; Saccharomyces cerevisiae S288C KAE1, QRI7; Escherichia coli K-12 tsaD; Arabidopsis thaliana GCP1; Bacillus subtilis subsp. subtilis str. 168 tsaD]: L-threonylcarbamoyladenylate + adenine37 in tRNA = AMP + N6-L-threonylcarbamoyladenine37 in tRNA
   note: natural substrates, nucleotide
   ids: MetaCyc RXN-14570; BRENDA BR50967
Gene names in square brackets are Swiss-Prot proteins with that EC number.